MNXR130520: gentamicin 3-N-acetyltransferase

Reaction: acetyl-CoA (MNXM1104266) + kanamycin B (MNXM4629) = N3'-Acetylkanamycin-B (MNXM168629) + CoA (MNXM727276)
Not balanced or not checked.
Compounds:
- acetyl-CoA (MNXM1104266; chebi:57288), C23H34N7O17P3S, charge -4, SMILES CC(=O)SCCNC(=O)CCNC(=O)[C@H](O)C(C)(C)COP(=O)([O-])OP(=O)([O-])OC[C@H]1O[C@@H](N2C=NC3=C2N=CN=C3N)[C@H](O)[C@@H]1OP(=O)([O-])[O-]
- kanamycin B (MNXM4629; chebi:58549), C18H42N5O10, charge 5, SMILES [NH3+]C[C@H]1O[C@H](O[C@H]2[C@H](O)[C@@H](O[C@H]3O[C@H](CO)[C@@H](O)[C@H]([NH3+])[C@H]3O)[C@H]([NH3+])C[C@@H]2[NH3+])[C@H]([NH3+])[C@@H](O)[C@@H]1O
- N3'-Acetylkanamycin-B (MNXM168629; sabiorkM:26588)
- CoA (MNXM727276; chebi:57287), C21H32N7O16P3S, charge -4, SMILES CC(C)(COP(=O)([O-])OP(=O)([O-])OC[C@H]1O[C@@H](N2C=NC3=C2N=CN=C3N)[C@H](O)[C@@H]1OP(=O)([O-])[O-])[C@@H](O)C(=O)NCCC(=O)NCCS
EC numbers: 2.3.1.60 (gentamicin 3-N-acetyltransferase)

The same reaction in each source database:
- SABIO-RK 11464: Acetyl-CoA + Kanamycin B = Coenzyme A + N3'-Acetylkanamycin-B
